Bromine
Sus scrofa, Comparative Toxicogenomics Database, MeSH D001966

Bromine results in increased expression of mRNA:
- ARRB2, CCNB1, CCNB2, CXCL8, FOS, GPX1, HMOX1, IGF1, IL1B, IL1RN, IL2RG, IRF8, ITGB2, ITIH4, LCP2, NFAT5, PGF, PIK3CG, SERPINE1, TAT, TIMP1, TLR2 (PMID 21391292)
- CCR1, CCR5, GRM5, TYROBP (PMID 18790026)

Bromine results in decreased expression of mRNA:
- CYP7A1, GLI2, KAT2B, KLK1, MYO6 (PMID 21391292)
- BMP5, SULT1E1, TYRO3, VAV3 (PMID 18790026)

Bromine affects the expression of mRNA:
- COL1A1 (PMID 18790026)
